MNXR159374: 2-lysophosphatidylethanolamine O-acyl transferase (16:1(9Z)/20:5(5Z,8Z,11Z,14Z,17Z))

Reaction: Phosphatidylethanolamine(16:1(9Z)/20:5(5Z,8Z,11Z,14Z,17Z)) + CoA = (5Z,8Z,11Z,14Z,17Z)-eicosapentaenoyl-CoA + a 1-acyl-sn-glycero-3-phosphoethanolamine (n-C16:1)
Not balanced or not checked.

The same reaction in each source database:
- BiGG LPEAT_HDE_EPA_sn2_c (2-lysophosphatidylethanolamine O-acyl transferase (16:1(9Z)/20:5(5Z,8Z,11Z,14Z,17Z))): Coenzyme A + Phosphatidylethanolamine(16:1(9Z)/20:5(5Z,8Z,11Z,14Z,17Z)) = Timnodonyl coenzyme A + 1-Acyl-sn-glycero-3-phosphoethanolamine (n-C16:1)
